Monocytes represent a window between bone marrow and tissues
Monocyte activation in systemic Covid-19 infection: Assay and rationale. Fernando O. Martinez, et al. EBioMedicine. 2020 Sep;59:102964. PMC7456455, F1

Monocytes represent a window between bone marrow and tissues. Blood monocytes are circulating intermediates between haematopoiesis in bone marrow and recruitment to tissues in response to turnover of resident macrophages of embryonic origin, and to increased demands following tissue inflammation, infection and malignancy. The CSF1 Receptor is a pan-monocyte marker expressed by all subsets of monocytes defined by CD14, CD16 and DCs, lacking both of these antigen markers. Together with CSF2R and CSF3R, these three lineage differentiation markers enable identification of distinct streams of monocytic, granulocytic and Dendritic cell types of monocyte differentiation. In response to the prototypic TH1 or TH2 cytokines, IFNγ and Interleukin 4/13, monocytes are polarized to distinct M1-like, classically activated, and M2-like, alternatively activated macrophages. Each becomes fully activated by further local phagocytic stimulation by microbes and apoptotic cells, respectively. CD40 and CD64 are M1-like markers, where CD40 is for detecting TLR4 pathway and CD64 is for detecting IFNγ activation, while CD200R is an M2-like marker. Other markers can be introduced as required.

Candidate Homo sapiens genes, from OCR of the figure and alias matching: CD14, CD40, CSF1R, CSF3R, IFNG
